SBML model, repository sybila/biodivine-boolean-models: Yeast Apoptosis (part 1 of 2)

Publication: PMID 23233838

Programmed cell death (PCD) is an essential cellular mechanism that is evolutionary conserved, mediated through various pathways and acts by integrating different stimuli. Many diseases such as neurodegenerative diseases and cancers are found to be caused by, or associated with, regulations in the cell death pathways. Yeast Saccharomyces cerevisiae, is a unicellular eukaryotic organism that shares with human cells components and pathways of the PCD and is therefore used as a model organism. Boolean modeling is becoming promising approach to capture qualitative behavior and describe essential properties of such complex networks. Here we present large literature-based and to our knowledge first Boolean model that combines pathways leading to apoptosis (a type of PCD) in yeast. Analysis of the yeast model confirmed experimental findings of anti-apoptotic role of Bir1p and pro-apoptotic role of Stm1p and revealed activation of the stress protein kinase Hog proposing the maximal level of activation upon heat stress. In addition we extended the yeast model and created an in silico humanized yeast in which human pro- and anti-apoptotic regulators Bcl-2 family and Valosin-contain protein (VCP) are included in the model. We showed that accumulation of Bax in silico humanized yeast shows apoptotic markers and that VCP is essential target of Akt Signaling. The presented Boolean model provides comprehensive description of yeast apoptosis network behavior. Extended model of humanized yeast gives new insights of how complex human disease like neurodegeneration can initially be tested.

Compartments: extracellular; cytosol

Species
- H2O2 [extracellular]: symbol S_10; fixed. Hydroxide peroxide
- AceticAcid [extracellular]: symbol S_14; fixed. Chemical input (external species)
- AbnormalTelomer [extracellular]: symbol S_20; fixed. Abnormal telomerase (external species)
- HK [extracellular]: symbol S_32; fixed
- MG2 [extracellular]: symbol S_34; fixed
- Stress [extracellular]: symbol S_36; fixed
- Mating [extracellular]: symbol S_48; fixed. Mating pheromone (external species)
- CU2 [extracellular]: symbol S_51; fixed. Copper ion
- RedActinDyn [extracellular]: symbol S_53; fixed
- CPR3 [extracellular]: symbol S_58; fixed
- Heat [extracellular]: symbol S_59; fixed
- Adozelesin [extracellular]: symbol S_63; fixed. Drug input (external species)
- Salt [extracellular]: symbol S_66; fixed
- NMA111-CYT [cytosol]: symbol S_1; initial 0; levels 0-1. Nuclear mediator of apoptosis in cytososl UniProt AccessionID: P53920
- ESP1 [cytosol]: symbol S_2; initial 0; levels 0-1. Separase protein UniProt AccessionID: Q03018
- RPD3 [cytosol]: symbol S_3; initial 0; levels 0-1. Reduced potassium dependency UniProt AccessionID: P32561
- MEC1 [cytosol]: symbol S_4; initial 0; levels 0-1. Mitosis entry checkpoint UniProt AccessionID: P38111
- SLT2 [cytosol]: symbol S_5; initial 0; levels 0-1. Syntaxin (SYN8) UniProt AccessionID: Q00772
- MAPK [cytosol]: symbol S_6; initial 0; levels 0-1. Map kinase cascade UniProt AccessionID: B3LT78
- STE20-NUC [cytosol]: symbol S_7; initial 0; levels 0-1. Sterile in nucleus UniProt AccessionID: Q03497
- MDV1 [cytosol]: symbol S_8; initial 0; levels 0-1. Mitochondrial Division UniProt AccessionID: P47025
- STE20-CYT [cytosol]: symbol S_9; initial 0; levels 0-1. Sterile in cytosol UniProt AccessionID: Q03497
- POR1-2 [cytosol]: symbol S_11; initial 0; levels 0-1. Porin UniProt AccessionID: P04840, UniProt AccessionID: P40478
- CDC6 [cytosol]: symbol S_12; initial 0; levels 0-1. Cell division Cycle UniProt AccessionID: P09119
- HOG1-Dep [cytosol]: symbol S_13; initial 0; levels 0-1. HOG1 dependent genes UniProt AccessionID: P32485
- EMC4 [cytosol]: symbol S_15; initial 0; levels 0-1. ER membrane protein complex UniProt AccessionID: P53073
- H2B [cytosol]: symbol S_16; initial 0; levels 0-1. Histon 2B
- MT-Frag [cytosol]: symbol S_17; initial 0; levels 0-1. Mitochondria fragmentation
- CDC48 [cytosol]: symbol S_18; initial 0; levels 0-1. Cell division cycle UniProt AccessionID: P25694
- SOD1 [cytosol]: symbol S_19; initial 0; levels 0-1. Superoxide dismutase Uniprot AccessionID: P00445
- MMI1 [cytosol]: symbol S_21; initial 0; levels 0-1. Translation machinery associated UniProt AccessionID: P35691
- CytC-MT [cytosol]: symbol S_22; initial 0; levels 0-1. CytochromC in mitochondria UniProt AccessionID: P07143
- PKA [cytosol]: symbol S_23; initial 0; levels 0-1. Protein kinase A UniProt ID: P12370
- PTP3 [cytosol]: symbol S_24; initial 0; levels 0-1. Protein tyrosine phosphatase UniProt AccessionID: P40048
- DRE2_TAH18 [cytosol]: symbol S_25; initial 0; levels 0-1. Dre2-TAH18 complex
- Protosom [cytosol]: symbol S_26; initial 0; levels 0-1. Protosom complex
- SVF1 [cytosol]: symbol S_27; initial 0; levels 0-1. Survival factor UniProt AccessionID: Q05515
- CytC-CYT [cytosol]: symbol S_28; initial 0; levels 0-1. CytochromC in cytososl UniProt AccessionID: P08574
- Tat-D [cytosol]: symbol S_29; initial 0; levels 0-1. 3' >> 5' exonuclease and endonuclease UniProt AccessionID: P34220
- FIS1 [cytosol]: symbol S_30; initial 0; levels 0-1. Mitochondrial Fission UniProt AccessionID: P40515
- RAS2 [cytosol]: symbol S_31; initial 0; levels 0-1. Homologous to RAS proto-oncogene UniProt AccessionID: P01120
- MCD1-MT [cytosol]: symbol S_33; initial 0; levels 0-1. Mitotic chromosome determinant in mitochondria
- NUC1-NUC [cytosol]: symbol S_35; initial 0; levels 0-1. Nuclease 1 in nucleus UniProt AccessionID: P08466
- SDP1 [cytosol]: symbol S_37; initial 0; levels 0-1. Stress-inducible dual specificity phosphatase UniProt AccessionID: P40479
- DesCyclinCCDK8 [cytosol]: symbol S_38; initial 0; levels 0-1. Destruction of cylinC/CDCk8
- Apoptosis [cytosol]: symbol S_39; initial 0; levels 0-1. Cell death
- BIR1 [cytosol]: symbol S_40; initial 0; levels 0-1. Baculoviral IAP repeat-containing protein 1
- HOS3 [cytosol]: symbol S_41; initial 0; levels 0-1. HDA one similar UniProt AccessionID: Q02959
- ROS-MT [cytosol]: symbol S_42; initial 0; levels 0-1. Reactive oxygen species in mitochondria
- DNA-Frag [cytosol]: symbol S_43; initial 0; levels 0-1. DNA fragmentation
- ROS-CYT [cytosol]: symbol S_44; initial 0; levels 0-1. Reactive oxygen species in cytososl
- AIF1-MT [cytosol]: symbol S_45; initial 0; levels 0-1. Apoptosis-inducing factor in mitochondria UniProt AccessionID: P52923
- CAMP [cytosol]: symbol S_46; initial 0; levels 0-1. Cyclic adenosine monophosphate
- MSN2-4 [cytosol]: symbol S_47; initial 0; levels 0-1. Multicopy suppressor of SNF1 mutation
- STM1-NUC [cytosol]: symbol S_49; initial 0; levels 0-1. Translation initiation factor (TIF3) in nucleus UniProt AccessionID: P39015
- MCD1-NUC [cytosol]: symbol S_50; initial 0; levels 0-1. Mitotic chromosome determinant in nucleus UniProt AccessionID: Q12158
- PTP2 [cytosol]: symbol S_52; initial 0; levels 0-1. Protein tyrosine phosphatase UniProt AccessionID: P29461
- YCA1 [cytosol]: symbol S_54; initial 0; levels 0-1. MetaCAspase UniProt AccessionID: Q08601
- NDI1 [cytosol]: symbol S_55; initial 0; levels 0-1. NADH dehydrogenase internal UniProt AccessionID: P32340
- SRO7 [cytosol]: symbol S_56; initial 0; levels 0-1. Suppressor of rho3 UniPro AccessionID: A6ZWS5
- KAP123 [cytosol]: symbol S_57; initial 0; levels 0-1. KaryoPherin UniProt AccessionID: P40069
- STM1-CYT [cytosol]: symbol S_60; initial 0; levels 0-1. Translation initiation factor (TIF3) in cytososl UniProt AccessionID: P39015
- RLM1 [cytosol]: symbol S_61; initial 0; levels 0-1. Resistance to lethality of MKK1P386 overexpression UniProt AccessionID: A6ZWG2
- AdenylateCyclase [cytosol]: symbol S_62; initial 0; levels 0-1. Lyase enzyme
- TOR1 [cytosol]: symbol S_64; initial 0; levels 0-1. Target of rapamycin UniProt AccessionID: P35169
- HOG1 [cytosol]: symbol S_65; initial 0; levels 0-1. High osmolarity glycerol response UniProt AccessionID: Q03213
- SNO1 [cytosol]: symbol S_67; initial 0; levels 0-1. SNZ proximal open reading frame UniProt AccessionID: Q03144
- NMA111-NUC [cytosol]: symbol S_68; initial 0; levels 0-1. Nuclear mediator of apoptosis in nucleus UniProt AccessionID: P53920
- FVY10 [cytosol]: symbol S_69; initial 0; levels 0-1. Function required for yeast viability UniProt AccessionID: P40492
- NUC1-MT [cytosol]: symbol S_70; initial 0; levels 0-1. Nuclease 1 in mitochondria UniProt AccessionID: P08466
- AIF1-NUC [cytosol]: symbol S_71; initial 0; levels 0-1. Apoptosis-inducing factor in nucleus UniProt AccessionID: P52923
- MT-ALT [cytosol]: symbol S_72; initial 0; levels 0-1. Mitochondria alteration
- SOD2 [cytosol]: symbol S_73; initial 0; levels 0-1. Superoxide dismutase Uniprot AccessionID: P00447

Logical rules
- NMA111-CYT [cytosol]: level 1 if S_59 = 1; otherwise 0
   inputs: Heat [extracellular] (activates)
   *Heat positively regulates NMA111-CYT
- ESP1 [cytosol]: level 1 if S_10 = 1; otherwise 0
   inputs: H2O2 [extracellular] (activates)
   *H2O2 positively regulates ESP1
- RPD3 [cytosol]: level 1 if S_36 = 1; otherwise 0
   inputs: Stress [extracellular] (activates)
   *Stress positively regulates RPD3
- MEC1 [cytosol]: level 1 if S_20 = 1; otherwise 0
   inputs: AbnormalTelomer [extracellular] (activates)
   *Abnormal Telomerase positively regulates MEC1
- SLT2 [cytosol]: level 1 if S_37 = 1 and (not (S_52 = 1) or not (S_36 = 1)) or S_59 = 1 or S_52 = 1 and (not (S_37 = 1) or not (S_36 = 1)) or S_36 = 1 and (not (S_52 = 1) or not (S_37 = 1)) or S_61 = 1 or not (S_37 = 1 or S_52 = 1 or S_59 = 1 or S_36 = 1 or S_61 = 1); otherwise 0
   inputs: SDP1 [cytosol] (dual effect), PTP2 [cytosol] (dual effect), Heat [extracellular] (activates), Stress [extracellular] (dual effect), RLM1 [cytosol] (activates)
   SLT2  protein is independently activated by Heat [1,2] and RLM1 [1,2]. PTP2, SDP1, and Stress all individually inhibit activation of SLT2 protein [1,2] PTP2, SDP1, and Stress are listed as positive regulators with certain conditions in order to get equivalent behavior to the original expression SLT2 =(!PTP2) OR (!SDP1) OR (!Stress) OR (Heat) OR (RLM1).
- MAPK [cytosol]: level 1 if S_48 = 1; otherwise 0
   inputs: Mating [extracellular] (activates)
   *Mating pheromone positively regulates MAPK
- STE20-NUC [cytosol]: level 1 if S_9 = 1; otherwise 0
   inputs: STE20-CYT [cytosol] (activates)
   *STE20-CYT positively regulates STE20-NUC
- MDV1 [cytosol]: level 1 if S_32 = 1; otherwise 0
   inputs: HK [extracellular] (activates)
   *Housekeeping positively regulates MDV1
- STE20-CYT [cytosol]: level 1 if S_6 = 1; otherwise 0
   inputs: MAPK [cytosol] (activates)
   *MAPK positively regulates STE20-CYT
- POR1-2 [cytosol]: level 1 if S_32 = 1; otherwise 0
   inputs: HK [extracellular] (activates)
   *Housekeeping positively regulates POR1-2
- CDC6 [cytosol]: level 1 if S_63 = 1; otherwise 0
   inputs: Adozelesin [extracellular] (activates)
   *Adozelesin positively regulates CDC6
- HOG1-Dep [cytosol]: level 1 if S_65 = 1; otherwise 0
   inputs: HOG1 [cytosol] (activates)
   *HOG1 positively regulates HOG1-Dep
- EMC4 [cytosol]: level 1 if S_32 = 1; otherwise 0
   inputs: HK [extracellular] (activates)
   *Housekeeping positively regulates EMC4
- H2B [cytosol]: level 1 if S_41 = 1 or S_7 = 1 or S_71 = 1 or S_3 = 1 or S_35 = 1; otherwise 0
   inputs: RPD3 [cytosol] (activates), AIF1-NUC [cytosol] (activates), NUC1-NUC [cytosol] (activates), HOS3 [cytosol] (activates), STE20-NUC [cytosol] (activates)
   *AIF1-NUC positively regulates H2B *HOS3 positively regulates H2B *NUC1-NUC positively regulates H2B *RPD3 positively regulates H2B  *STE20-NUC positively re